A compound

[Properties]
  Formula: C9H15N3O2
  Exact mass: 197.1164
  Mol weight: 197.23

[Classification]
  Pesticides > Obsolete pesticides > Insecticides > Carbamate insecticide

This compound is Nitrilacarb.
KEGG compound C18954

[Cross-references]
  CAS: 29672-19-3
  PubChem: 124489626
